GAL: innate immunity interactions
Curated in InnateDB. Organism: Homo sapiens.

- GAL interacts with ELAVL1 (physical association; GAL rna). anti bait coimmunoprecipitation, epithelial cell, cervical cancer cell line, PMID 19322201